Organism: Homo sapiens
Source: CollecTRI2
Regulator class: DNA-binding transcription factor
Content: signed links from curated resources and from text mining of abstracts (ExTRI2); counts in brackets are statements of an increase or a decrease

Activated targets (1):
- TAL1 (TAL bHLH transcription factor 1, erythroid differentiation factor): ExTRI2; PMID 24167708

Regulator: TAL2 (TAL bHLH transcription factor 2)
